Reactions and enzymes of one metabolic pathway
- arsenate reductase (glutathione/glutaredoxin) (EC 1.20.4.1) [Escherichia coli K-12 yfjU, arsC; Arabidopsis thaliana CDC25, HAC1]; arsenate reductase (donor) (EC 1.20.99.1): arsenite + acceptor + H2O = arsenate + reduced acceptor
   note: natural substrates, generic
   ids: KEGG R05752; MetaCyc 1.20.99.1-RXN; BRENDA BR47620
Gene names in square brackets are Swiss-Prot proteins with that EC number.

Pathway: arsenate reduction (respiratory) (MetaCyc pathway; reactions matched in BKMS-react)